Pathway figure: Diagram illustrates the dominating signaling pathways involving Sal- induced autophagy
Paper: Salinomycin, as an autophagy modulator-- a new avenue to anticancer: a review. Jiang Jiang, et al. J Exp Clin Cancer Res. 2018;37:26. PMC5809980, F4
Text mining of the figure suggests these Homo sapiens genes: TRIB3, TSC1, TSC2, RHEB, ATG7, MTOR, DEPTOR

Caption: Diagram illustrates the dominating signaling pathways involving Sal- induced autophagy. Sal is able to induce intensive autophagic flux than commonly used autophagic inducers such as chloroquine, as many autophagy-initiated pathways being activated by Sal. ROS is deemed to play a key role in it. Pretreating with NAC, an ROS inhibitor, suppresses the autophagic flux being confirmed by different researchers. Sal activates AMPK signaling pathway, MAPK signaling pathway and ER stress initiating autophagy, and inhibits PI3K/AKT/mTORC1 axis simultaneously. (1) AMPK activates autophagy by directly binding and activating ULK1 complex through phosphorylation of Ser 317 [, ]. Enhanced stimulatory TSC2 phosphorylation at Ser-1387 by AMPK, and reduced inhibitory TSC2 phosphorylation at Ser-939/Thr-1462 catalyzed by AKT augmented TSC2/TSC1 activity, which led to mTORC1 inhibition. AMPK-mediated raptor phosphorylation further reduced mTOR’s kinase function and mTORC1 activity []; (2) Moreover, it has been reported that ROS suppress PI3K/AKT/mTOR signaling []. In addition, it’s demonstrated that Sal suppresses AKT1 activity through ATF4-DDIT3/CHOP-TRIB3-AKT1 axis in human cancer cells after activation of ER stress response, resulting in MTOR inhibition and autophagy consequently []; (3) ROS inactivates MAPK phosphatases []. This subsequently leads to the phosphorylation of JNK, and of its target the transcription factor JUN. JNK activation may promote autophagy through induction of ATG7 [], or by phosphorylation of BCL2, which leads to dissociation of BCL2 from Beclin-1 []
